Organism: Mus musculus

Ligands in cell-cell communication lists:
L-Arginine: listed by MEBOCOST; metabolite transporter
L-Histidine: listed by MEBOCOST; metabolite transporter
L-Lysine: listed by MEBOCOST; metabolite transporter

Receptor: Slc38a4
Protein name: Sodium-coupled neutral amino acid transporter 4